MSL histone acetyltransferase complex
Organism: Homo sapiens
Source: HGNC, mainclass

Members (4):
KAT8, MSL1, MSL2, MSL3